Text mining of the figure suggests these Homo sapiens genes: TREX1, CGAS, TBK1, IRF3

Caption: The cGAS–STING pathway in MSI‐H tumors: regulation by TREX1 and emerging therapeutic strategies to boost immunotherapy efficacy. (A). Cytosolic double‐stranded DNA can accumulate in MSI‐H tumors and activate the cGAS–STING pathway, leading to an antitumor immune response. TREX1 degrades cytosolic DNA and suppresses this activation. (B). TREX1 inhibitor (TREX‐IN‐1) prevents DNA degradation and promotes an increase of active CD8+ T cells and NK cells infiltration in a DC‐dependent manner, which in turn results in an enhanced response to immunotherapy. (C) Ruxolitinib (JAK1/2 inhibitor) preventing TREX1 upregulation and STING agonists are also being tested to enhance this pathway and improve responses to immune checkpoint inhibitors. ATP, Adenosine triphosphate; cGAS, cyclic GMP‐AMP synthase; GTP, Guanosine triphosphate; IFN, Interferon; IRF3, Interferon Regulatory Factor 3; JAK, Janus kinases; MSI‐H, high microsatellite instability; STAT, Signal Transducers and Activators of Transcription; STING, Stimulator of Interferon Genes; TBK1, TANK‐binding kinase 1; TNF, Tumor necrosis factors. Figure created in BioRender. https://BioRender.com/nr3b1vh
Paper: TREX1, a predator for treating MSI‐H tumors?. Elena Benidovskaya, et al. Mol Oncol. 2026 Feb;20(2). PMC12936418, F1
Pathway figure: CGAS–STING pathway in MSI‐H tumors: regulation by TREX1 and emerging therapeutic strategies to boost immunotherapy efficacy
